Organism: Homo sapiens
Source: CORUM
Purification: coimmunoprecipitation
Reference: PMID 17525340

Subunits (3):
- BACH1 (BTB domain and CNC homolog 1): Transcription regulator protein BACH1
- BARD1 (BRCA1 associated RING domain 1): BRCA1-associated RING domain protein 1
- BRCA1 (BRCA1 DNA repair associated): Breast cancer type 1 susceptibility protein

Complex: BRCA1 B complex
Functions: nucleus; DNA recombination
Disease: BRCA1 is involved in breast cancer.
